Pathway figure: Schematic diagram of the shikimate and aromatic amino acid biosynthetic pathways in plants
Paper: Metabolic Engineering of the Phenylpropanoid and Its Primary, Precursor Pathway to Enhance the Flavor of Fruits and the Aroma of Flowers. Hadas Peled-Zehavi, et al. Bioengineering (Basel). 2015 Dec;2(4):204-212. PMC5597090, F2

Caption: Schematic diagram of the shikimate and aromatic amino acid biosynthetic pathways in plants. Only some of the enzymes are depicted. Dashed black arrows represent several enzymatic steps. Red arrows represent enzymatic steps carried by the heterologously expressed bacterial enzymes AroG* and PheA*. DAHPS, 3-deoxy-d-arabino-2-heptulosonate 7-phosphate synthase; CM, chorismate mutase; PDT, prephenate dehydretase.
